Relations of Homo sapiens TAS2R4 in Comparative Toxicogenomics Database, through Pathway Commons
Pathway Commons computed the links between genes from records about chemicals. Many just mean that two genes share a chemical or a treatment in the cited papers.

TAS2R4 has its state changed by CXCL8 [PMID 25435355, 28238931]; HSPA1A [PMID 25435355, 31730894].
TAS2R4 is affected by (-)-epigallocatechin 3-gallate [PMID 22079256]; 2,3,7,8-tetrachlorodibenzodioxine [PMID 27913140]; CGP 52608 [PMID 28238834]; Lactic Acid [PMID 30851411]; aristolochic acid A [PMID 33212167]; benzo[a]pyrene [PMID 22316170, 25435355]; crocidolite asbestos [PMID 17331233]; hydrogen peroxide [PMID 34581912]; permethrin [PMID 37047231]; potassium chromate [PMID 22079256]; sodium arsenite [PMID 22714537].
TAS2R4 is in a complex with RORA.